Reaction catalysed:
- 2-methyl-3-oxopropanoate + NAD(+) + CoA + H2O = propanoyl-CoA + hydrogencarbonate + NADH + H(+)
Rhea reactions: 2-methyl-3-oxopropanoate + NAD(+) + CoA + H2O = propanoyl-CoA + hydrogencarbonate + NADH + H(+) (RHEA:20804); 3-oxopropanoate + NAD(+) + CoA + H2O = hydrogencarbonate + acetyl-CoA + NADH + H(+) (RHEA:76615)
Pathways recorded on its proteins:
- Polyol metabolism; myo-inositol degradation into acetyl-CoA; acetyl-CoA from myo-inositol (40)
- Amino-acid degradation; L-valine degradation (1)

Swiss-Prot proteins (53 in 40 organisms):
- Aedes aegypti (Yellowfever mosquito) (Culex aegypti): AAEL001134 (Q17M80)
- Anopheles gambiae (African malaria mosquito): AGAP002499 (Q7QC84)
- Arabidopsis thaliana (Mouse-ear cress): ALDH6B2 (Q0WM29)
- Bacillus anthracis: iolA1 (Q81QR5), iolA2 (Q81QB6)
- Bacillus cereus (strain AH187): iolA (B7HR31)
- Bacillus cereus (strain ATCC 10987 / NRS 248): iolA (Q738L2)
- Bacillus cereus (strain ATCC 14579 / DSM 31 / CCUG 7414 / JCM 2152 / NBRC 15305 / NCIMB 9373 / NCTC 2599 / NRRL B-3711): iolA (Q81DR5)
- Bacillus cereus (strain B4264): iolA (B7H597)
- Bacillus cereus (strain G9842): iolA (B7IW48)
- Bacillus cereus (strain Q1): iolA (B9IZZ7)
- Bacillus cereus (strain ZK / E33L): iolA1 (Q63BL0), iolA2 (Q63B74), iolA3 (Q4V1F6)
- Bacillus cytotoxicus (strain DSM 22905 / CIP 110041 / 391-98 / NVH 391-98): iolA (A7GPH3)
- Bacillus licheniformis (strain ATCC 14580 / DSM 13 / JCM 2505 / CCUG 7422 / NBRC 12200 / NCIMB 9375 / NCTC 10341 / NRRL NRS-1264 / Gibson 46): iolA1 (Q65IX1), iolA2 (Q65D00)
- Bacillus mycoides (strain KBAB4) (Bacillus weihenstephanensis): iolA1 (A9VF06), iolA2 (A9VMS6)
- Bacillus pumilus (strain SAFR-032): iolA (A8FDV4)
- Bacillus subtilis (strain 168): iolA (P42412)
- Bacillus subtilis subsp. natto: iolA (A7BJC4)
- Bacillus thuringiensis (strain Al Hakam): iolA1 (A0RDW1), iolA2 (A0REB5)
- Bacillus thuringiensis subsp. konkukian (strain 97-27): iolA1 (Q6HJ19), iolA2 (Q6HIK3)
- Bacillus velezensis (strain DSM 23117 / BGSC 10A6 / LMG 26770 / FZB42) (Bacillus amyloliquefaciens subsp. plantarum): iolA (A7ZAI1)
- Bos taurus (Bovine): ALDH6A1 (Q07536)
- Caenorhabditis elegans: alh-8 (P52713)
- Dictyostelium discoideum (Social amoeba): mmsdh (Q54I10)
- Drosophila melanogaster (Fruit fly): CG17896 (Q7KW39)
- Drosophila pseudoobscura pseudoobscura (Fruit fly): GA14712 (Q29HB2)
- Geobacillus kaustophilus (strain HTA426): iolA1 (Q5L025), iolA2 (Q5KYR4), iolA3 (Q5KYK0)
- Geobacillus thermodenitrificans (strain NG80-2): iolA1 (A4IPB2), iolA2 (A4IPF5)
- Halalkalibacterium halodurans (strain ATCC BAA-125 / DSM 18197 / FERM 7344 / JCM 9153 / C-125) (Bacillus halodurans): iolA (Q9KAH5)
- Homo sapiens (Human): ALDH6A1 (Q02252)
- Lacticaseibacillus casei (Lactobacillus casei): iolA (A5YBJ3)
- Listeria innocua serovar 6a (strain ATCC BAA-680 / CLIP 11262): iolA (Q92EQ7)
- Listeria monocytogenes serotype 4a (strain HCC23): iolA (B8DCT8)
- Listeria monocytogenes serotype 4b (strain CLIP80459): iolA (C1KZ99)
- Listeria monocytogenes serotype 4b (strain F2365): iolA (Q723T1)
- Listeria monocytogenes serovar 1/2a (strain ATCC BAA-679 / EGD-e): iolA (Q8Y9Y4)
- Mus musculus (Mouse): Aldh6a1 (Q9EQ20)
- Oceanobacillus iheyensis (strain DSM 14371 / CIP 107618 / JCM 11309 / KCTC 3954 / HTE831): iolA1 (Q8ES27), iolA2 (Q8EMV4)
- Pseudomonas aeruginosa (strain ATCC 15692 / DSM 22644 / CIP 104116 / JCM 14847 / LMG 12228 / 1C / PRS 101 / PAO1): bauC (Q9I702), mmsA (P28810)
- Rattus norvegicus (Rat): Aldh6a1 (Q02253)
- Shouchella clausii (strain KSM-K16) (Alkalihalobacillus clausii): iolA1 (Q5WKZ1), iolA2 (Q5WH11)

This is EC 1.2.1.27, methylmalonate-semialdehyde dehydrogenase (CoA acylating).
Other names: methylmalonate-semialdehyde dehydrogenase (acylating); MMSA dehydrogenase; MSDH
Class: Oxidoreductases (EC 1.-.-.-) > Acting on the aldehyde or oxo group of donors (EC 1.2.-.-) > With NAD(+) or NADP(+) as acceptor (EC 1.2.1.-)
Comments:
- Also converts 3-oxopropanoate into acetyl-CoA.
- The reaction occurs in two steps with the decarboxylation process preceding CoA-binding.
- Bicarbonate rather than CO2 is released as a final product.
